Causal activity model. Organism: Saccharomyces cerevisiae S288C.

1. AMPylase activity, enabled by FMP40 [direct assay: PMID 30270044]
   occurs in: mitochondrion [PMID 30270044]
   part of: protein adenylylation (part of cell redox homeostasis) [PMID 30270044]

Gene products: FMP40

Model: enabled by FMP40 Scer